Relations of Homo sapiens MAPRE3 in Comparative Toxicogenomics Database, through Pathway Commons
Gene-to-gene relations here were derived automatically, often by joining two papers through a shared chemical. They need not mean that one gene acts on the other.

MAPRE3 is affected by (-)-epigallocatechin 3-gallate [PMID 22079256]; 2,3,7,8-tetrachlorodibenzodioxine [PMID 21296121]; 2-methylcholine [PMID 21179406]; 4,4'-sulfonyldiphenol [PMID 34186270]; 5-aza-2'-deoxycytidine [PMID 18559491]; Bisphenol B [PMID 34186270]; CGP 52608 [PMID 28238834]; Copper [PMID 20931265]; FR900359 [PMID 37730182]; N(alpha)-methyl-L-tryptophan [PMID 31054353]; Rosiglitazone [PMID 25572481]; Vincristine [PMID 20417191]; antimycin A [PMID 33512557]; aristolochic acid A [PMID 33212167]; arsenite(3-) [PMID 23974009]; azoxystrobin [PMID 33512557]; benzo[a]pyrene [PMID 27901495]; bisphenol A [PMID 28505145, 31601247, 34186270]; bisphenol F [PMID 34186270]; cisplatin [PMID 27392435]; cyclosporin A [PMID 20106945]; deguelin [PMID 33512557]; doxorubicin [PMID 29803840]; folic acid [PMID 21867686]; fulvestrant [PMID 31601247].
MAPRE3 is affected by ivermectin [PMID 32959892]; paclitaxel [PMID 20417191]; paracetamol [PMID 22230336, 33387578]; perfluorononanoic acid [PMID 32588087]; permethrin [PMID 37047231]; picoxystrobin [PMID 33512557]; potassium chromate [PMID 22079256]; pyrimidifen [PMID 33512557]; rifampicin [PMID 24552687]; sulforaphane [PMID 26833863]; temozolomide [PMID 31758290]; thiosemicarbazone [PMID 20931265].
MAPRE3 is in a complex with RORA.